One subsystem of Curated model of A. baumannii ATCC 19606 (BioModels MODEL2406250008), a genome-scale metabolic model of Acinetobacter baumannii ATCC 19606 = CIP 70.34 = JCM 6841: 1 reaction and 1 gene.

1. Deoxyadenosine:proton symporter
   External Deoxyadenosine [extracellular] + External H+ [extracellular] -> Deoxyadenosine [cytoplasm] + H+ [cytoplasm]
   Genes: PROKKA_00205

Subsystem: DA transport